Chartreusin biosynthetic gene cluster (DoBISCUIT) (part 1 of 2)

Organism: Streptomyces chartreusis; strain HKI-249

Genes, in cluster order
- chaW (Chart_00010, AJ786382 1389-88, -): hypothetical protein. 5.4 hypothetical protein
- chaM (Chart_00020, AJ786382 2233-1460, -): hypothetical protein. 5.4 hypothetical protein
  PMID 15911378: Biosynthesis of the antitumor agent chartreusin involves the oxidative rearrangement of an anthracyclic polyketide. (Chem Biol. , 2005) Curator's comment: chartreusin生合成clusterの解析論文。 異種性にclusterを発現してchartreusin産生を確認。 ChaM: SAM-dependent methyl transferase 配列解析に基づき、chartreusinに含まれる2つのdeoxysugarsのうちD-digitaloseの生合成に関与し、 D-fucoseの3-O-methylationを担うと考えられている。
- chaGT2 (Chart_00030, AJ786382 3360-2239, -): putative glycosyltransferase. D-digitalose; 2.3 modification addition of sugar moiety
  PMID 15911378: Biosynthesis of the antitumor agent chartreusin involves the oxidative rearrangement of an anthracyclic polyketide. (Chem Biol. , 2005) Curator's comment: chartreusin生合成clusterの解析論文。 異種性にclusterを発現してchartreusin産生を確認。 ChaGT2: Glycosyl transferase 配列解析に基づき、2つめのsugar moiety(NDP-digitalose)を付着させるGlycosyl transferaseであると予測されている。 ChaGT2は知られた二次代謝経路由来のGlycosyl transferaseにとても低い類似性しか示さない。 1,2-glycosidic linkagesが普通である細胞壁合成に関連したGlycosyl transferaseに似ている。 ChaGT2は二次代謝で前例のない2-glycosyl transferaseを示すだろうから、この結果は当然である。 Related Reference ACC Q9T1D6 PmId Curator's comment: Blast list外、id37.29%, 3e-49 Shigella phage SfX_gtrB Bactoprenol glucosyl transferase(EC 2.4.1.-) Shigella flexneriの生産するO-antigen modificationに関与するgeneのひとつ(clusterに含まれる)。 UDP-glucoseのglucoseをlipid carrierへ移す。in vitroで酵素活性確かめている。
- chaG (Chart_00040, AJ786382 4169-3402, -): putative cyclase. 2nd and 3rd ring; 3.4 other modification
  PMID 15911378: Biosynthesis of the antitumor agent chartreusin involves the oxidative rearrangement of an anthracyclic polyketide. (Chem Biol. , 2005) Curator's comment: chartreusin生合成clusterの解析論文。 異種性にclusterを発現してchartreusin産生を確認。 ChaG: Cyclase (2nd + 3rd ring) 配列解析に基づき、機能予測している。 線状polyketidesの2つめ(とおそらく3つめも)のcomplete cyclizationに必要なタンパクに似ている。 Related Reference ACC Q9RN54 NITE Nogl_00250 PmId PMID 11683270: The entire nogalamycin biosynthetic gene cluster of Streptomyces nogalater: characterization of a 20-kb DNA region and generation of hybrid structures. (Mol Genet Genomics. , 2001) PMID 12715874: Studies on a second and third ring cyclization in anthracycline biosynthesis. (J Antibiot (Tokyo). , 2003) Curator's comment: Blast 3rd, id67%, 2e-93 Streptomyces nogalater_snoaM Putative polyketide cyclase -- [PMID: 11683270](2001) S. nogalater genomic DNA fragmentの配列解析と、異種性発現による産物解析。 nogalamycin生合成に関する20ORFsが明らかになった。 snoaM: polyketide cyclase snoaMは、aknW, orf1, dpsY, mtmYなどpolyketide cyclaseと有意な類似性あり。 promoter下にsnoaMを含むplasmid pSYE66は、S.peucetius mutant D2を相補し、D2の特徴的な産物である間違って環化されたanthracycline代謝産物(UWM5)の代わりに、anthracycline glycosidesを産生させることができる。 --- [PMID: 12715874](2003) cyclase gene_dpsYにpoint mutationがあるanthracycline非産生Streptomyces peucetius mutant D2は、putative cyclase gene S. galilaeus_aknWまたはS. nogalater_snoaMを含んだplasmidで相補され、daunomycinsを産生した。 内在性cyclaseを持つS. lividans TK24株でsnoaMを含んだplasmidを発現すると、10倍のauramycinoneを産生をもたらした。 内在性活性による影響のないS. coelicolor CH999では、snoaMを含んだplasmi
- chaF (Chart_00050, AJ786382 5128-4160, -): putative cyclase/dehydratase. 1st ring; 3.4 other modification
  PMID 15911378: Biosynthesis of the antitumor agent chartreusin involves the oxidative rearrangement of an anthracyclic polyketide. (Chem Biol. , 2005) Curator's comment: chartreusin生合成clusterの解析論文。 異種性にclusterを発現してchartreusin産生を確認。 ChaF: Cyclase/Aromatase 配列解析に基づき、機能予測している。 anthracyclic polyketidesのA ring(1st ring)をdehydratation/aromatizationするタンパクに似ている。 Related Reference ACC Q54221 NITE Griseu_00050 PmId PMID 8169211: Cloning, sequencing, and analysis of the griseusin polyketide synthase gene cluster from Streptomyces griseus. (J Bacteriol. , 1994) PMID 9195917: Domain analysis of the molecular recognition features of aromatic polyketide synthase subunits. (J Biol Chem. , 1997) PMID 10467128: Heterologous expression, purification, reconstitution and kinetic analysis of an extended type II polyketide synthase. (Chem Biol. , 1999) Curator's comment: Blast 17th, id51%, 2e-83 Streptomyces griseus Putative cyclase/dehydrase --- [PMID: 8169211](1994) griseusin PKS gene clusterの報告。 ORF4 for a cyclase-dehydrase actVII領域との比較によりcyclaseと推定される。 act PKS genesに対応しているORF1-ORF4までの5ORFsを2回組み換えしてermEにすると、griseucinA, Bを産生しない。 -- [PMID: 9195917](1997) TcmN-N末monodomain ARO/CYCとdidomain ARO/CYCsとの組み合わせで産物解析。 monodomain ARO/CYCsは配列はとても似ているのに、didomain ARO/CYCsのN末domainの代わりをできない。 didomain actinorhodin or griseusin ARO/CYCは、N末domainもC末domainも、それぞれ単独発現ではaromatase活性がない。 gris ARO/CYCのC末domainはaromtase活性がない状況で発現されたときtetracenomycin (tcm) minimal PKSの鎖長特異性を変調し、予想された20C産物に加えて、新規の18C産物の形成を導いた。 -- [PMID: 104
- chaD (Chart_00060, AJ786382 5933-5148, -): putative polyketide C-9 ketoreductase. 3.3 modification reduction
  PMID 15911378: Biosynthesis of the antitumor agent chartreusin involves the oxidative rearrangement of an anthracyclic polyketide. (Chem Biol. , 2005) Curator's comment: chartreusin生合成clusterの解析論文。 異種性にclusterを発現してchartreusin産生を確認。 ChaD: C-9 Keto reductase 配列解析に基づき、機能予測している。 AknAのようなC-9 ketoreductasesに似ている。 cha cluster内にhomolog ChaEあり。 Related Reference ACC Q8VWB5 PmId PMID 8157619: Nucleotide sequence of the aknA region of the aklavinone biosynthetic gene cluster of Streptomyces galilaeus. (J Bacteriol. , 1994) Curator's comment: Blast 2nd, id75%, 1e-108 Streptomyces galilaeusの株違い3AR-33での報告。 2-hydroxyaklavinone(polyketide C9の位置にOH基が残っているaklavinone)を産生するS. galilaeus ANR-58では、aknAの配列に変更がある。 ACC Q56166 NITE Jado_00110 PmId PMID 7881555: Cloning and characterization of polyketide synthase genes for jadomycin B biosynthesis in Streptomyces venezuelae ISP5230. (Microbiology. , 1994) PMID 9224566: Iterative type II polyketide synthases, cyclases and ketoreductases exhibit context-dependent behavior in the biosynthesis of linear and angular decapolyketides. (Chem Biol. , 1997) Curator's comment: Blast 18th, id70%, 1e-100 Streptomyces venezuelae_ORF5(jadE) Ketoreductase -- [PMID: 7881555](1994) ORF5(=jadEに相当)は配列解析からketoreductaseであると提唱されている。 ORF2-ORF4領域(ORF5も含まれる)を含んだplasmidの染色体DNAへの組み込みは、jadomycin B産生を激しく抑制したが、成長や胞子色素沈着には影響なし。 -- [PMID: 9224566](1997) minimal PKS + KR + CYCをjadomycin, daunorubicin, tetracenomycinのgenesで構成し、 そのplasmid発現株での産物を解析。 JadEはdecaketideだけでなく、octaketideも還元できる。
- chaN (Chart_00070, AJ786382 6144-6581, +): hypothetical protein. 5.4 hypothetical protein
  PMID 15911378: Biosynthesis of the antitumor agent chartreusin involves the oxidative rearrangement of an anthracyclic polyketide. (Chem Biol. , 2005) Curator's comment: chartreusin生合成clusterの解析論文。 異種性にclusterを発現してchartreusin産生を確認。 ChaN: Unknown ChaNに関しては配列解析のみ。 ChaNはAknV、SnoOが含まれるfamilyに関連する。 AknE1のC末に似ている。 Related Reference ACC Q2PA04 NITE Stref_00110 PmId PMID 16751529: Isolation, characterization, and heterologous expression of the biosynthesis gene cluster for the antitumor anthracycline steffimycin. (Appl Environ Microbiol. , 2006) Curator's comment: Blast 23rd, id43%, 2e-18 Streptomyces steffisburgensis_stfX Cyclase [DoBISCUIT]hypothetical protein StfXはpolyketideの4番目の環化をすると考えられていたが、stfX不活化mutantでも4th ring cyclizationされたcompound 1を検出。 よってこの環化は自発的に発生し、StfXはこの過程を促進するとされている。 ACC Q9ZAT9 NITE Adria_00050 PmId PMID 9864344: Doxorubicin overproduction in Streptomyces peucetius: cloning and characterization of the dnrU ketoreductase and dnrV genes and the doxA cytochrome P-450 hydroxylase gene. (J Bacteriol. , 1999) PMID 10631513: A two-plasmid system for the glycosylation of polyketide antibiotics: bioconversion of epsilon-rhodomycinone to rhodomycin D. (Chem Biol. , 1999) Curator's comment: Blast 26th, id49%, 6e-18, N末約50aa余る Streptomyces peucetius_dpsH Daunorubicin biosynthesis enzyme [DoBISCUIT]hypothetical protein --- [PMID: 9864344](1999) dpsH::aphII mutantは、有意な量のRHOを蓄積したが、daunorubicin (DNR) or doxorubicin (DXR)はしなかった。(TLC and HPLC analysis) このmutantでの相補実験もしたがdpsH geneの役割
- chaS3 (Chart_00080, AJ786382 6565-7056, +): hypothetical protein. 5.4 hypothetical protein
  PMID 15911378: Biosynthesis of the antitumor agent chartreusin involves the oxidative rearrangement of an anthracyclic polyketide. (Chem Biol. , 2005) Curator's comment: chartreusin生合成clusterの解析論文。 異種性にclusterを発現してchartreusin産生を確認。 ChaS3: NDP-4-Keto-6-deoxy-D-glucose reductase 配列解析に基づき、機能予測している。 chartreusinに含まれる2つのdeoxysugars(D-fucose, D-digitalose)の生合成に関与し、NDP-4-keto-6-deoxy-D-glucose → NDP-D-fucoseを触媒するreductaseとして機能すると提唱されている。
- chaR1 (Chart_00090, AJ786382 7915-7130, -): putative transcriptional regulator. SARP family; 4.1 transcriptional regulator
  PMID 15911378: Biosynthesis of the antitumor agent chartreusin involves the oxidative rearrangement of an anthracyclic polyketide. (Chem Biol. , 2005) Curator's comment: chartreusin生合成clusterの解析論文。 異種性にclusterを発現してchartreusin産生を確認。 ChaR1: SARP family regulator 配列解析に基づき、機能予測している。 grhR2, aknOなどpathway-specific SARP regulator genesに似ている。 Related Reference ACC Q9XCC4 PmId PMID 11985721: Differential roles of two SARP-encoding regulatory genes during tylosin biosynthesis. (Mol Microbiol. , 2002) PMID 16942604: Regulation of tylosin biosynthesis involving 'SARP-helper' activity. (Mol Microbiol. , 2006) Curator's comment: Blast 16th, id50%, 8e-62 Streptomyces fradiae_tylS Hypothetical pathway specific regulatory protein TylS --- [PMID:11985721] tylSはtylosin産生に必須。 TysSはtylRなどの遺伝子発現を調節する。 -- [PMID:16942604] TylSでtylUは調節される。 tylU破壊でTylRが減少し、tylosin収量が80%になる。 TylS and TylUは、tylRの発現を促進するために協調して働く。 ACC P25047 NITE Adria_00210 PmId PMID 1729206: Regulation of secondary metabolism in Streptomyces spp. and overproduction of daunorubicin in Streptomyces peucetius. (J Bacteriol. , 1992) PMID 7868593: Functional characterization and transcriptional analysis of the dnrR1 locus, which controls daunorubicin biosynthesis in Streptomyces peucetius. (J Bacteriol. , 1995) PMID 8971703: Purification and characterization of the DNA-binding protein DnrI, a transcriptional factor of daunorubicin biosynthesis in Streptomyces peucetius. (Mol Microbiol. , 1996) PMID 16545946: Feedback regulation of doxorubic
- chaA (Chart_00100, AJ786382 8278-9546, +): polyketide synthase beta-ketoacyl synthase subunit. type II PKS; 1.1 PKS
  domain order (lower case is inactive): KS
  PMID 15911378: Biosynthesis of the antitumor agent chartreusin involves the oxidative rearrangement of an anthracyclic polyketide. (Chem Biol. , 2005) Curator's comment: chartreusin生合成clusterの解析論文。 異種性にclusterを発現してchartreusin産生を確認。 ChaA: Ketoacyl synthase 配列解析に基づき、機能予測している。 ChaA and ChaBのAA配列はdecaketides生合成PKSに似ているので、chartreusin aglycone骨格もdecaketideに由来すると考えられている。 Related Reference ACC Q54173 NITE Urd_00120 PmId PMID 7592377: Cloning and characterization of a polyketide synthase gene from Streptomyces fradiae Tu2717, which carries the genes for biosynthesis of the angucycline antibiotic urdamycin A and a gene probably involved in its oxygenation. (J Bacteriol. , 1995) Curator's comment: Blast 2nd, id76%, 0.0 Streptomyces fradiae_urdA Putative ketoacyl synthase [DoBISCUIT]polyketide synthase beta-ketoacyl synthase subunit urdEFABCDを含むcosmid purd8をS.lividans TK24へ導入すると、urdamycin抵抗性を獲得。 urdamycin産生株S.fradiae Tu2717染色体から、urdE-C末+urdFABを含むfragment g領域を削除するとurdamycin産生不可。 AA配列解析で、UrdAはPKS gene clustersのbeta-ketoacyl synthasesに高い類似性あり。 UrdAとUrdBはid36%で似ているが、UrdBにはないactive site cysteineをUrdAは持っている。 TcmK ketoacyl synthase or TcmL chain length factorのどちらかを障害してtetracenomycin C非産生にしたStreptomyces glaucescensのmutantで、urdFABを異種性発現したらどちらのmutantも相補され、tetracenomycin Cを産生できた。
- chaB (Chart_00110, AJ786382 9543-10769, +): polyketide synthase chain length factor subunit. type II PKS; 1.1 PKS
  domain order (lower case is inactive): CLF
  PMID 15911378: Biosynthesis of the antitumor agent chartreusin involves the oxidative rearrangement of an anthracyclic polyketide. (Chem Biol. , 2005) Curator's comment: chartreusin生合成clusterの解析論文。 異種性にclusterを発現してchartreusin産生を確認。 ChaB: Chain length factor 配列解析に基づき、機能予測している。 ChaA and ChaBのAA配列はdecaketides生合成PKSに似ているので、chartreusin aglycone骨格もdecaketideに由来すると考えられている。 Related Reference ACC Q56164 NITE Jado_00090 PmId PMID 7881555: Cloning and characterization of polyketide synthase genes for jadomycin B biosynthesis in Streptomyces venezuelae ISP5230. (Microbiology. , 1994) PMID 9224566: Iterative type II polyketide synthases, cyclases and ketoreductases exhibit context-dependent behavior in the biosynthesis of linear and angular decapolyketides. (Chem Biol. , 1997) Curator's comment: Blast 6th, id71%, 1e-155 Streptomyces venezuelae_jadB Chain length determinant --- [PMID: 7881555](1994) ORF2(=JadBに相当)は配列解析からtype II PKSのCLFであると提唱されている。 ORF2-ORF4領域を含んだplasmidの染色体DNAへの組み込みは、jadomycin B産生を激しく抑制したが、成長や胞子色素沈着には影響なし。 -- [PMID: 9224566](1997) minimal PKS + KR + CYCをjadomycin, daunorubicin, tetracenomycinのgenesで構成し、そのplasmid発現株での産物を解析。 jadBもKS-betaとして使用されている。
- chaC (Chart_00120, AJ786382 10835-11092, +): polyketide synthase acyl carrier protein subunit. type II PKS; 1.1 PKS
  domain order (lower case is inactive): ACP
  PMID 15911378: Biosynthesis of the antitumor agent chartreusin involves the oxidative rearrangement of an anthracyclic polyketide. (Chem Biol. , 2005) Curator's comment: chartreusin生合成clusterの解析論文。 異種性にclusterを発現してchartreusin産生を確認。 ChaC: Acyl carrier protein 配列解析に基づき、機能予測している。 Related Reference ACC Q02054 NITE Actino_00200 PmId PMID 16285746: Self-malonylation is an intrinsic property of a chemically synthesized type II polyketide synthase acyl carrier protein. (Biochemistry. , 2005) PMID 19361520: Probing the Interactions of early polyketide intermediates with the Actinorhodin ACP from S. coelicolor A3(2). (J Mol Biol. , 2009) PMID 19381365: Preliminary kinetic analysis of acyl carrier protein-ketoacylsynthase interactions in the actinorhodin minimal polyketide synthase. (Mol Biosyst. , 2009) Curator's comment: Blast 3rd, id54%, 3e-15 Streptomyces coelicolor_SCO5089(actI-ORF3) Actinorhodin polyketide synthase acyl carrier protein -- [PMID: 19361520](2009) abstract ACP-中間体の相互作用を見てる。 -- [PMID:19381365](2009) abstract actinorhodin PKSのACPとKSの間の相互作用をkinetic assaysを使用して調査。 -- 他にも実験論文多数あり。 Simpson TJ.らはact ACPがself-acylation(malonyl-ACP形成)すると言っている[PMID:9479478](1998), [PMID:9862793](1998), [PMID:16285746](2005)。 これと異なり、Khosla C.らはmalonyl-CoA:ACP transacylase(MCAT)が必要で、一次代謝のFA合成geneを動員すると言っている[PMID:9518007](1998), [PMID:10455191](1999)。
- chaGT1 (Chart_00130, AJ786382 11162-12310, +): putative glycosyltransferase. D-fucose; 2.3 modification addition of sugar moiety
  PMID 15911378: Biosynthesis of the antitumor agent chartreusin involves the oxidative rearrangement of an anthracyclic polyketide. (Chem Biol. , 2005) Curator's comment: chartreusin生合成clusterの解析論文。 異種性にclusterを発現してchartreusin産生を確認。 ChaGT1: Glycosyl transferase 配列解析に基づき、機能予測している。 polyketide aglyconesにdeoxyhexosesを付着させるGlycosyl transferaseに似ていることから、ChaGT1はchartarinへのfucose付着を触媒すると考えられる。 Related Reference ACC Q70J67 NITE Chro_00310 PmId PMID 16391039: Deoxysugar transfer during chromomycin A3 biosynthesis in Streptomyces griseus subsp. griseus: new derivatives with antitumor activity. (Appl Environ Microbiol. , 2006) Curator's comment: Blast 2nd, id44%, 6e-62 Streptomyces griseus subsp. griseus_cmmGII Glycosyltransferase chromomycin gene clusterにある4つのGTs gene (cmmGI, cmmGII, cmmGIII, and cmmGIV)の不活化mutant作製、産物解析。 cmmGII mutantはposition 8でのdisaccharide鎖を欠いた4環化合物産生。 ammGI mutantはposition 8でのdisaccharide鎖の2つめの糖を欠いた3環化合物を産生。 よって、生合成中間体prechromomycin A3の8 positionへCmmGII が1つめ、CmmGI が2つめのD-oliosyl基を取り込むことによりdisaccharideの形成を担う。 ACC Q9L9F5 PmId Curator's comment: Blast 6th,id38%, 9e-53 Streptomyces sphaeroides_novM NovM NovMをサブクローニング、異種性発現、精製し活性測定。 aglycone novobiocic acid + dTDP-L-noviose → desmethyldescarbamoyl novobiocin
- chaS1 (Chart_00140, AJ786382 12516-13574, +): putative glucose-1-phosphate thymidylyltransferase putative dTDP-glucose synthase. D-fucose D-digitalose; 2.3 modification addition of sugar moiety; EC 2.7.7.24
  PMID 15911378: Biosynthesis of the antitumor agent chartreusin involves the oxidative rearrangement of an anthracyclic polyketide. (Chem Biol. , 2005) Curator's comment: chartreusin生合成clusterの解析論文。 異種性にclusterを発現してchartreusin産生を確認。 ChaS1: NDP-Hexose synthase 配列解析に基づき、機能予測している。 chartreusinに含まれる2つのdeoxysugars(D-fucose, D-digitalose)の生合成に関与すると提唱。 Related Reference ACC Q9ZGC8 NITE Lando_00120 PmId PMID 16039521: Iteratively acting glycosyltransferases involved in the hexasaccharide biosynthesis of landomycin A. (Chem Biol. , 2005) Curator's comment: Blast 6th, id53%, 2e-94 Streptomyces cyanogenus_lanG NDP-hexose synthetase homolog lanZ2の機能確認の際に、lanG, lanZ2をE.coliで発現、精製。 LanGのみがD-glucose-1-phosphateを活性化できた。(data not shown、Discussionでの記述のみ。) ACC Q2HR55 NITE Sch475_00270 PmId PMID 18051285: Cloning and expression of glucose-1-phosphate thymidylyltransferase gene (schS6) from Streptomyces sp. SCC-2136. (J Microbiol Biotechnol. , 2007) Curator's comment: Blast 11th, id52%, 1e-92 Streptomyces sp. SCC 2136_schS6 Putative dNDP-glucose synthetase schS6をE.coliで発現、精製、酵素活性測定。 glucose-1-phosphate thymidylyltransferase活性を示す。 dTTP + alpha-D-glucose-1-phosphate → dTDP-D-glucose + pyrophosphate
- chaS4 (Chart_00150, AJ786382 13571-14503, +): putative NDP-hexose C-4 ketoreductase. D-fucose D-digitalose; 2.3 modification addition of sugar moiety
  PMID 15911378: Biosynthesis of the antitumor agent chartreusin involves the oxidative rearrangement of an anthracyclic polyketide. (Chem Biol. , 2005) Curator's comment: chartreusin生合成clusterの解析論文。 異種性にclusterを発現してchartreusin産生を確認。 ChaS4: Nucleoside-diphosphate-sugar epimerase 配列解析に基づき、機能予測している。 N末はdehydrogenase motif、C末はepimerase motifを示す。 fucose-derived aminoglycoside spectinomycin生合成に結び付けられるStreptomyces netropsis_SpcI のようなNAD-dependent NDP-hexose-4-epimerasesに最も似ている。 Related Reference ACC Q331Q7 PmId PMID 17053005: Biosynthesis of dTDP-6-deoxy-beta-D-allose, biochemical characterization of dTDP-4-keto-6-deoxyglucose reductase (GerKI) from Streptomyces sp. KCTC 0041BP. (Glycobiology. , 2007) Curator's comment: Blast 269th, id29%, 3e-11 Streptomyces sp. KCTC 0041BP_gerKI Hexose-4-ketoreductase gerK1 の遺伝子をE. coliで発現させて、その機能を調べている。 dTDP-4-keto-6-deoxy-D-alloseの4-keto carbonを、C3 positionのhydroxyl groupがaxial configurationの時のみreductionすることが示されている。 GerF (dTDP-4-keto-6-deoxyglucose 3-epimerase)存在下で以下の反応を司る。 dTDP-4-keto-6-deoxyglucose → dTDP-6-deoxy-b-D-allose ACC O33708 NITE Adria_00200 PmId PMID 9209071: Cloning and characterization of the Streptomyces peucetius dnmZUV genes encoding three enzymes required for biosynthesis of the daunorubicin precursor thymidine diphospho-L-daunosamine. (J Bacteriol. , 1997) PMID 10631513: A two-plasmid system for the glycosylation of polyketide antibiotics: bioconversion of epsilon-rhodomycinone to rhodomycin D. (Chem Biol. , 1999) PMID 9447597:
- chaH (Chart_00160, AJ786382 14766-15086, +): putative C-12 oxygenase. anthraquinone; 3.3 modification reduction
  PMID 15911378: Biosynthesis of the antitumor agent chartreusin involves the oxidative rearrangement of an anthracyclic polyketide. (Chem Biol. , 2005) Curator's comment: chartreusin生合成clusterの解析論文。 異種性にclusterを発現してchartreusin産生を確認。 ChaH: Anthrone oxygenase 配列解析に基づき、機能予測している。 aklanonic acid and nogalonic acidのC-12に酸素を取り込みquinoneを形成するoxygenasesに似ている。 Related Reference ACC O54259 NITE Nogl_00350 PmId PMID 19255477: Expression, purification and crystallization of the cofactor-independent monooxygenase SnoaB from the nogalamycin biosynthetic pathway. (Acta Crystallogr Sect F Struct Biol Cryst Commun. , 2009) PMID 20052967: Crystal structure of the cofactor-independent monooxygenase SnoaB from Streptomyces nogalater: implications for the reaction mechanism. (Biochemistry. , 2010) Curator's comment: Blast 5th, id49%, 3e-15 Streptomyces nogalater_snoaB SnoaB -- [PMID: 19255477](2009) SnoaBは、 12-deoxy-nogalonic acid → nogalonic acid へのposition12でのoxygenationを触媒する12-deoxy-nogalonic acid oxygenaseである。 prosthetic group, cofactor or metal ionの助けなしにoxygenation反応を実行するsmall cofactor-free oxygenasesのfamilyに属する。 methinonine→selenomethionine置換したmutantでoxygenase activityを測定して、wildと比較している。 -- [PMID: 20052967](2010) abstract vitroでの(18)O2実験で、基質に取り込まれた酸素原子が酸素分子に由来することを確認。 結晶構造解析、site-directed mutagenesis実験により酵素反応に重要な残基を同定し、反応メカニズムを提唱している。 ACC Q8VWB4 PmId PMID 12399480: Expression, purification, and characterization of AknX anthrone oxygenase, which is involved in aklavinone biosynthesis in Streptom